galactitol PTS system EIIA component
KEGG ortholog K02773
Symbol: gatA, sgcA
EC: 2.7.1.200

Reactions catalysed:
- Galactitol + Protein N(pi)-phospho-L-histidine <=> Galactitol 1-phosphate + Protein histidine (R05570)

Pathways:
- Galactose metabolism (map00052)
- Metabolic pathways (map01100)
- Phosphotransferase system (PTS) (map02060)

Functional classification:
- KEGG Orthology (KO) > Brite Hierarchies > Protein families: signaling and cellular processes > Transporters
- Enzymes > 2. Transferases > 2.7  Transferring phosphorus-containing groups > 2.7.1  Phosphotransferases with an alcohol group as acceptor > 2.7.1.200  protein-Npi-phosphohistidine---galactitol phosphotransferase
- Transporters > Phosphotransferase system (PTS) > Enzyme II > Galactitol-specific II component

Genes in model organisms:
- Escherichia coli K-12 MG1655: gatA, sgcA

Cross-references:
- COG: COG1762
- GO: 0008982 0090584
- TC: 4.A.5.1

References:
- Nobelmann B and Lengeler JW. Molecular analysis of the gat genes from Escherichia coli and of their roles in galactitol transport and metabolism. J Bacteriol 178:6790-5 (1996) PMID:8955298
